Prokr1
Organism: Rattus norvegicus
Protein name: Prokineticin receptor 1

Ligands in cell-cell communication lists:
- Prok1 (Prokineticin-1): listed by ConnectomeDB2025; PMID 11886876, 12054613, 15772293
- Prok2 (Prokineticin-2): listed by ConnectomeDB2025; PMID 12054613, 15772293